Organism: Schizosaccharomyces pombe
Source: Gene Ontology annotations (PomBase)

Activated targets (122):
- rpp203 (SPAC1071.08), ribosomal protein P2: target of DNA-binding transcription activator activity, RNA polymerase II-specific, mutant phenotype, PMID 38051102
- noc201 (SPAC1142.04), Noc complex Noc2 family subunit: target of DNA-binding transcription activator activity, RNA polymerase II-specific, mutant phenotype, PMID 38051102
- ubi1 (SPAC11G7.04), ubiquitin-60S ribosomal protein L40 fusion protein: target of DNA-binding transcription activator activity, RNA polymerase II-specific, mutant phenotype, PMID 38051102
- gar2 (SPAC140.02), nucleolin: target of DNA-binding transcription activator activity, RNA polymerase II-specific, mutant phenotype, PMID 38051102
- rps1102 (SPAC144.11), 40S ribosomal protein uS17: target of DNA-binding transcription activator activity, RNA polymerase II-specific, mutant phenotype, PMID 38051102
- nob1 (SPAC1486.09), ribosome biogenesis protein Nob1: target of DNA-binding transcription activator activity, RNA polymerase II-specific, mutant phenotype, PMID 38051102
- cgr1 (SPAC1556.05c), CGR1 family ribosome biogenesis protein: target of DNA-binding transcription activator activity, RNA polymerase II-specific, mutant phenotype, PMID 38051102
- utp8 (SPAC1565.05), protein Utp8: target of DNA-binding transcription activator activity, RNA polymerase II-specific, mutant phenotype, PMID 38051102
- rpl44 (SPAC1687.06c), ribosomal L28e protein family domain-containing protein: target of DNA-binding transcription activator activity, RNA polymerase II-specific, mutant phenotype, PMID 38051102
- spb1 (SPAC1687.11), rRNA methyltransferase Spb1: target of DNA-binding transcription activator activity, RNA polymerase II-specific, mutant phenotype, PMID 38051102
- nmd3 (SPAC16C9.03), export adaptor Nmd3: target of DNA-binding transcription activator activity, RNA polymerase II-specific, mutant phenotype, PMID 38051102
- nhp2 (SPAC1782.10c), box H/ACA snoRNP complex subunit Nhp2: target of DNA-binding transcription activator activity, RNA polymerase II-specific, mutant phenotype, PMID 38051102
- rpl1502 (SPAC1783.08c), 60S ribosomal protein eL15: target of DNA-binding transcription activator activity, RNA polymerase II-specific, mutant phenotype, PMID 38051102
- rps2401 (SPAC17G6.06), 40S ribosomal protein eS24: target of DNA-binding transcription activator activity, RNA polymerase II-specific, mutant phenotype, PMID 38051102
- ubi2 (SPAC1805.12c), ubiquitin-60S ribosomal protein L40 fusion protein: target of DNA-binding transcription activator activity, RNA polymerase II-specific, mutant phenotype, PMID 38051102
- mra1 (SPAC18G6.07c), 18S rRNA pseudouridine methyltransferase Mra1: target of DNA-binding transcription activator activity, RNA polymerase II-specific, mutant phenotype, PMID 38051102
- imp4 (SPAC19A8.07c), U3 snoRNP-associated protein Imp4: target of DNA-binding transcription activator activity, RNA polymerase II-specific, mutant phenotype, PMID 38051102
- bud20 (SPAC19B12.11c), zinc finger ribosome biogenesis protein: target of DNA-binding transcription activator activity, RNA polymerase II-specific, mutant phenotype, PMID 38051102
- nan1 (SPAC1B3.13), U3 snoRNP-associated protein Nan1: target of DNA-binding transcription activator activity, RNA polymerase II-specific, mutant phenotype, PMID 38051102
- SPOM_SPAC1B9.03C (SPAC1B9.03c), ribosome biogenesis protein: target of DNA-binding transcription activator activity, RNA polymerase II-specific, mutant phenotype, PMID 38051102
- has1 (SPAC1F7.02c), ATP-dependent RNA helicase Has1: target of DNA-binding transcription activator activity, RNA polymerase II-specific, mutant phenotype, PMID 38051102
- rpl801 (SPAC1F7.13c), 60S ribosomal protein uL2: target of DNA-binding transcription activator activity, RNA polymerase II-specific, mutant phenotype, PMID 38051102
- nat10 (SPAC20G8.09c), rRNA/tRNA cytidine N-acetyltransferase: target of DNA-binding transcription activator activity, RNA polymerase II-specific, mutant phenotype, PMID 38051102
- mak16 (SPAC222.06), nuclear HMG-like acidic protein Mak16: target of DNA-binding transcription activator activity, RNA polymerase II-specific, mutant phenotype, PMID 38051102
- rps2201 (SPAC22A12.04c), 40S ribosomal protein uS8: target of DNA-binding transcription activator activity, RNA polymerase II-specific, mutant phenotype, PMID 38051102
- rlp24 (SPAC22E12.13c), ribosome biogenesis protein rlp24: target of DNA-binding transcription activator activity, RNA polymerase II-specific, mutant phenotype, PMID 38051102
- kri1 (SPAC22G7.05), krr family protein: target of DNA-binding transcription activator activity, RNA polymerase II-specific, mutant phenotype, PMID 38051102
- tsr1 (SPAC23H4.15), ribosome biogenesis protein Tsr1: target of DNA-binding transcription activator activity, RNA polymerase II-specific, mutant phenotype, PMID 38051102
- cbf5 (SPAC29A4.04c), pseudouridylate synthase Cbf5: target of DNA-binding transcription activator activity, RNA polymerase II-specific, mutant phenotype, PMID 38051102
- tif5 (SPAC2F7.05c), translation initiation factor Tif5: target of DNA-binding transcription activator activity, RNA polymerase II-specific, mutant phenotype, PMID 38051102
- ddx27 (SPAC30D11.03), ATP-dependent RNA helicase DDX27: target of DNA-binding transcription activator activity, RNA polymerase II-specific, mutant phenotype, PMID 38051102
- rps1101 (SPAC31G5.03), 40S ribosomal protein uS17: target of DNA-binding transcription activator activity, RNA polymerase II-specific, mutant phenotype, PMID 38051102
- SPOM_SPAC3F10.16C (SPAC3F10.16c), HSR1-like GTP-binding protein: target of DNA-binding transcription activator activity, RNA polymerase II-specific, mutant phenotype, PMID 38051102
- ltv1 (SPAC3F10.17), ribosome biogenesis protein Ltv1: target of DNA-binding transcription activator activity, RNA polymerase II-specific, mutant phenotype, PMID 38051102
- rnp24 (SPAC3G6.04), RNA-binding protein Rnp24: target of DNA-binding transcription activator activity, RNA polymerase II-specific, mutant phenotype, PMID 38051102
- rpl2301 (SPAC3G9.03), 60S ribosomal protein L23: target of DNA-binding transcription activator activity, RNA polymerase II-specific, mutant phenotype, PMID 38051102
- rps1401 (SPAC3H5.05c), 40S ribosomal protein uS11: target of DNA-binding transcription activator activity, RNA polymerase II-specific, mutant phenotype, PMID 38051102
- noc1 (SPAC4F10.09c), ribosome biogenesis protein Noc1: target of DNA-binding transcription activator activity, RNA polymerase II-specific, mutant phenotype, PMID 38051102
- rpf1 (SPAC4F8.04), Brix domain-containing protein Rpf1: target of DNA-binding transcription activator activity, RNA polymerase II-specific, mutant phenotype, PMID 38051102
- utp14 (SPAC57A7.06), U3 snoRNP protein Utp14: target of DNA-binding transcription activator activity, RNA polymerase II-specific, mutant phenotype, PMID 38051102
- ubi5 (SPAC589.10c), ubiquitin-40S ribosomal protein S31 fusion protein: target of DNA-binding transcription activator activity, RNA polymerase II-specific, mutant phenotype, PMID 38051102
- snu13 (SPAC607.03c), U3 snoRNP-associated protein Snu13: target of DNA-binding transcription activator activity, RNA polymerase II-specific, mutant phenotype, PMID 38051102
- rpp101 (SPAC644.15), ribosomal protein P1: target of DNA-binding transcription activator activity, RNA polymerase II-specific, mutant phenotype, PMID 38051102
- rpl13 (SPAC664.05), 60S ribosomal protein eL13: target of DNA-binding transcription activator activity, RNA polymerase II-specific, mutant phenotype, PMID 38051102
- rlp7 (SPAC664.06), ribosome biogenesis protein rlp7: target of DNA-binding transcription activator activity, RNA polymerase II-specific, mutant phenotype, PMID 38051102
- bfr2 (SPAC664.08c), traub family ribosome biogenesis protein: target of DNA-binding transcription activator activity, RNA polymerase II-specific, mutant phenotype, PMID 38051102
- mtr4 (SPAC6F12.16c), TRAMP complex ATP-dependent RNA helicase subunit Mtr4: target of DNA-binding transcription activator activity, RNA polymerase II-specific, mutant phenotype, PMID 38051102
- nop9 (SPAC6G9.02c), RNA-binding protein Nop9: target of DNA-binding transcription activator activity, RNA polymerase II-specific, mutant phenotype, PMID 38051102
- rpl2401 (SPAC6G9.09c), 60S ribosomal protein eL24: target of DNA-binding transcription activator activity, RNA polymerase II-specific, mutant phenotype, PMID 38051102
- rps2601 (SPAC806.03c), 40S ribosomal protein eS26: target of DNA-binding transcription activator activity, RNA polymerase II-specific, mutant phenotype, PMID 38051102
- rrp3 (SPAC823.08c), ATP-dependent RNA helicase Rrp3: target of DNA-binding transcription activator activity, RNA polymerase II-specific, mutant phenotype, PMID 38051102
- ytm1 (SPAC890.04c), ribosome biogenesis protein Ytm1: target of DNA-binding transcription activator activity, RNA polymerase II-specific, mutant phenotype, PMID 38051102
- rpl31 (SPAC890.08), 60S ribosomal protein eL31: target of DNA-binding transcription activator activity, RNA polymerase II-specific, mutant phenotype, PMID 38051102
- SPOM_SPAC8F11.04 (SPAC8F11.04), U3 snoRNP-associated Cic1/Utp30 family protein: target of DNA-binding transcription activator activity, RNA polymerase II-specific, mutant phenotype, PMID 38051102
- utp7 (SPAC959.03c), U3 snoRNP-associated protein Utp7: target of DNA-binding transcription activator activity, RNA polymerase II-specific, mutant phenotype, PMID 38051102
- rps403 (SPAC959.07), 40S ribosomal protein eS4: target of DNA-binding transcription activator activity, RNA polymerase II-specific, mutant phenotype, PMID 38051102
- rpl2102 (SPAC959.08), 60S ribosomal protein eL21: target of DNA-binding transcription activator activity, RNA polymerase II-specific, mutant phenotype, PMID 38051102
- rpl1002 (SPAP7G5.05), 60S ribosomal protein L10: target of DNA-binding transcription activator activity, RNA polymerase II-specific, mutant phenotype, PMID 38051102
- rps602 (SPAPB1E7.12), 40S ribosomal protein eS6: target of DNA-binding transcription activator activity, RNA polymerase II-specific, mutant phenotype, PMID 38051102
- rpl2501 (SPBC106.18), 60S ribosomal protein uL23: target of DNA-binding transcription activator activity, RNA polymerase II-specific, mutant phenotype, PMID 38051102
- mrt4 (SPBC11G11.03), mRNA turnover and ribosome assembly protein Mrt4: target of DNA-binding transcription activator activity, RNA polymerase II-specific, mutant phenotype, PMID 38051102
- rli1 (SPBC14F5.06), Fe-sulfur ATPase Rli1: target of DNA-binding transcription activator activity, RNA polymerase II-specific, mutant phenotype, PMID 38051102
- noc4 (SPBC1604.06c), Mak21 family protein: target of DNA-binding transcription activator activity, RNA polymerase II-specific, mutant phenotype, PMID 38051102
- rex4 (SPBC1604.09c), exoribonuclease Rex4: target of DNA-binding transcription activator activity, RNA polymerase II-specific, mutant phenotype, PMID 38051102
- rps1801 (SPBC16D10.11c), 40S ribosomal protein uS13: target of DNA-binding transcription activator activity, RNA polymerase II-specific, mutant phenotype, PMID 38051102
- SPOM_SPBC16H5.08C (SPBC16H5.08c), ATP-binding cassette sub-family F protein: target of DNA-binding transcription activator activity, RNA polymerase II-specific, mutant phenotype, PMID 38051102
- prp43 (SPBC16H5.10c), ATP-dependent RNA helicase Prp43: target of DNA-binding transcription activator activity, RNA polymerase II-specific, mutant phenotype, PMID 38051102
- rrb1 (SPBC1711.07), WD repeat-containing protein Rrb1: target of DNA-binding transcription activator activity, RNA polymerase II-specific, mutant phenotype, PMID 38051102
- pwp1 (SPBC1711.16), WD repeat protein: target of DNA-binding transcription activator activity, RNA polymerase II-specific, mutant phenotype, PMID 38051102
- dbp3 (SPBC17D1.06), RNA-dependent ATPase DBP3: target of DNA-binding transcription activator activity, RNA polymerase II-specific, mutant phenotype, PMID 38051102
- rps1402 (SPBC18H10.13), 40S ribosomal protein uS11: target of DNA-binding transcription activator activity, RNA polymerase II-specific, mutant phenotype, PMID 38051102
- rps1601 (SPBC18H10.14), 40S ribosomal protein uS9: target of DNA-binding transcription activator activity, RNA polymerase II-specific, mutant phenotype, PMID 38051102
- ppp1 (SPBC19F5.05c), pescadillo-family ribosome biogenesis protein: target of DNA-binding transcription activator activity, RNA polymerase II-specific, mutant phenotype, PMID 38051102
- gar1 (SPBC20F10.01), H/ACA snoRNP pseudouridylase subunit Gar1: target of DNA-binding transcription activator activity, RNA polymerase II-specific, mutant phenotype, PMID 38051102
- SPOM_SPBC215.06C (SPBC215.06c), LYHRT family protein: target of DNA-binding transcription activator activity, RNA polymerase II-specific, mutant phenotype, PMID 38051102
- rps402 (SPBC21B10.10), 40S ribosomal protein eS4: target of DNA-binding transcription activator activity, RNA polymerase II-specific, mutant phenotype, PMID 38051102
- dbp7 (SPBC21H7.04), ATP-dependent RNA helicase Dbp7: target of DNA-binding transcription activator activity, RNA polymerase II-specific, mutant phenotype, PMID 38051102
- arx1 (SPBC23E6.05), ribosomal export complex protein Arx1: target of DNA-binding transcription activator activity, RNA polymerase II-specific, mutant phenotype, PMID 38051102
- cms1 (SPBC23G7.07c), U3-containing 90S preribosome complex subunit: target of DNA-binding transcription activator activity, RNA polymerase II-specific, mutant phenotype, PMID 38051102
- rpp202 (SPBC23G7.15c), ribosomal protein P2: target of DNA-binding transcription activator activity, RNA polymerase II-specific, mutant phenotype, PMID 38051102
- spb4 (SPBC24C6.02), ATP-dependent RNA helicase Spb4: target of DNA-binding transcription activator activity, RNA polymerase II-specific, mutant phenotype, PMID 38051102
- grn1 (SPBC26H8.08c), GTPase Grn1: target of DNA-binding transcription activator activity, RNA polymerase II-specific, mutant phenotype, PMID 38051102
- utp18 (SPBC29A3.06), putative CGI-48 family protein: target of DNA-binding transcription activator activity, RNA polymerase II-specific, mutant phenotype, PMID 38051102
- rrs1 (SPBC29A3.16), ribosome biogenesis protein Rrs1: target of DNA-binding transcription activator activity, RNA polymerase II-specific, mutant phenotype, PMID 38051102
- fib1 (SPBC2D10.10c), fibrillarin: target of DNA-binding transcription activator activity, RNA polymerase II-specific, mutant phenotype, PMID 38051102
- rpl802 (SPBC2F12.07c), 60S ribosomal protein uL2: target of DNA-binding transcription activator activity, RNA polymerase II-specific, mutant phenotype, PMID 38051102
- cdh1 (SPBC336.02), SSU rRNA dimethylase: target of DNA-binding transcription activator activity, RNA polymerase II-specific, mutant phenotype, PMID 38051102
- utp3 (SPBC3B8.09), U3 snoRNP-associated protein Utp3: target of DNA-binding transcription activator activity, RNA polymerase II-specific, mutant phenotype, PMID 38051102
- rps2501 (SPBC3D6.15), 40S ribosomal protein eS25: target of DNA-binding transcription activator activity, RNA polymerase II-specific, mutant phenotype, PMID 38051102
- nop14 (SPBC3F6.04c), U3 snoRNP protein Nop14: target of DNA-binding transcription activator activity, RNA polymerase II-specific, mutant phenotype, PMID 38051102
- erb1 (SPBC4F6.13c), WD repeat/BOP1NT protein: target of DNA-binding transcription activator activity, RNA polymerase II-specific, mutant phenotype, PMID 38051102
- nop4 (SPBC4F6.14), RNA-binding protein: target of DNA-binding transcription activator activity, RNA polymerase II-specific, mutant phenotype, PMID 38051102
- rpl3801 (SPBC577.02), 60S ribosomal protein eL38: target of DNA-binding transcription activator activity, RNA polymerase II-specific, mutant phenotype, PMID 38051102
- nop56 (SPBC646.10c), U3 snoRNP protein Nop56: target of DNA-binding transcription activator activity, RNA polymerase II-specific, mutant phenotype, PMID 38051102
- nog1 (SPBC651.01c), GTP-binding protein Nog1: target of DNA-binding transcription activator activity, RNA polymerase II-specific, mutant phenotype, PMID 38051102
- rpl2701 (SPBC685.07c), 60S ribosomal protein L27: target of DNA-binding transcription activator activity, RNA polymerase II-specific, mutant phenotype, PMID 38051102
- brx1 (SPBC800.06), ribosome biogenesis protein brx1: target of DNA-binding transcription activator activity, RNA polymerase II-specific, mutant phenotype, PMID 38051102
- rps1701 (SPBC839.05c), 40S ribosomal protein eS17: target of DNA-binding transcription activator activity, RNA polymerase II-specific, mutant phenotype, PMID 38051102
- rmt3 (SPBC8D2.10c), ribosomal protein arginine N-methyltransferase Rmt3: target of DNA-binding transcription activator activity, RNA polymerase II-specific, mutant phenotype, PMID 38051102
- rps1002 (SPBP22H7.08), 40S ribosomal protein eS10: target of DNA-binding transcription activator activity, RNA polymerase II-specific, mutant phenotype, PMID 38051102
- dbp2 (SPBP8B7.16c), DEAD-box ATP-dependent RNA helicase DBP2: target of DNA-binding transcription activator activity, RNA polymerase II-specific, mutant phenotype, PMID 38051102
- nop2 (SPBP8B7.20c), RNA methyltransferase Nop2: target of DNA-binding transcription activator activity, RNA polymerase II-specific, mutant phenotype, PMID 38051102
- rpl2302 (SPCC1322.11), 60S ribosomal protein L23: target of DNA-binding transcription activator activity, RNA polymerase II-specific, mutant phenotype, PMID 38051102
- rpl3402 (SPCC1322.15), 60S ribosomal protein L34: target of DNA-binding transcription activator activity, RNA polymerase II-specific, mutant phenotype, PMID 38051102
- rps1501 (SPCC1393.03), 40S ribosomal protein uS19: target of DNA-binding transcription activator activity, RNA polymerase II-specific, mutant phenotype, PMID 38051102
- dbp9 (SPCC1494.06c), ATP-dependent RNA helicase Dbp9: target of DNA-binding transcription activator activity, RNA polymerase II-specific, mutant phenotype, PMID 38051102
- utp21 (SPCC1672.07), U3 snoRNP-associated protein Utp21: target of DNA-binding transcription activator activity, RNA polymerase II-specific, mutant phenotype, PMID 38051102
- utp13 (SPCC16A11.02), U3 snoRNP-associated protein Utp13: target of DNA-binding transcription activator activity, RNA polymerase II-specific, mutant phenotype, PMID 38051102
- skb15 (SPCC16C4.08c), p21-activated protein kinase inhibitor Skb15: target of DNA-binding transcription activator activity, RNA polymerase II-specific, mutant phenotype, PMID 38051102
- utp23 (SPCC18.12c), rRNA processing protein Utp23: target of DNA-binding transcription activator activity, RNA polymerase II-specific, mutant phenotype, PMID 38051102
- tif6 (SPCC1919.09), translation initiation factor-like ribosome biogenesis protein: target of DNA-binding transcription activator activity, RNA polymerase II-specific, mutant phenotype, PMID 38051102
- enp2 (SPCC330.09), rRNA processing protein Enp2: target of DNA-binding transcription activator activity, RNA polymerase II-specific, mutant phenotype, PMID 38051102
- rpl2402 (SPCC330.14c), 60S ribosomal protein eL24: target of DNA-binding transcription activator activity, RNA polymerase II-specific, mutant phenotype, PMID 38051102
- rps2 (SPCC576.08c), 40S ribosomal protein uS5: target of DNA-binding transcription activator activity, RNA polymerase II-specific, mutant phenotype, PMID 38051102
- rps20 (SPCC576.09), 40S ribosomal protein uS10: target of DNA-binding transcription activator activity, RNA polymerase II-specific, mutant phenotype, PMID 38051102
- rpl15 (SPCC576.11), 60S ribosomal protein eL15: target of DNA-binding transcription activator activity, RNA polymerase II-specific, mutant phenotype, PMID 38051102
- rpl2802 (SPCC5E4.07), 60S ribosomal protein uL15: target of DNA-binding transcription activator activity, RNA polymerase II-specific, mutant phenotype, PMID 38051102
- rpl902 (SPCC613.06), 60S ribosomal protein L9: target of DNA-binding transcription activator activity, RNA polymerase II-specific, mutant phenotype, PMID 38051102
- grc3 (SPCC830.03), polynucleotide kinase Grc3: target of DNA-binding transcription activator activity, RNA polymerase II-specific, mutant phenotype, PMID 38051102
- nsa2 (SPCP1E11.08), ribosome biogenesis protein nsa2: target of DNA-binding transcription activator activity, RNA polymerase II-specific, mutant phenotype, PMID 38051102
- rpp103 (SPCP1E11.09c), ribosomal protein P1: target of DNA-binding transcription activator activity, RNA polymerase II-specific, mutant phenotype, PMID 38051102
- rpl35A01 (SPCP31B10.08c), 60S ribosomal protein eL33: target of DNA-binding transcription activator activity, RNA polymerase II-specific, mutant phenotype, PMID 38051102

Targets with no stated sign (13):
- plb1 (SPAC1A6.04c), lysophospholipase 1: target of RNA polymerase II cis-regulatory region sequence-specific DNA binding, high-throughput direct assay, PMID 40015273
- SPOM_SPAC26F1.11 (SPAC26F1.11), uncharacterized protein: target of RNA polymerase II cis-regulatory region sequence-specific DNA binding, high-throughput direct assay, PMID 40015273
- pfl2 (SPAPB15E9.01c), protein Pfl2: target of RNA polymerase II cis-regulatory region sequence-specific DNA binding, high-throughput direct assay, PMID 40015273
- SPOM_SPBC1271.10C (SPBC1271.10c), transporter: target of RNA polymerase II cis-regulatory region sequence-specific DNA binding, high-throughput direct assay, PMID 40015273
- hrf1 (SPBC25H2.06c), COPII-coated vesicle-associated protein Hrf1: target of RNA polymerase II cis-regulatory region sequence-specific DNA binding, high-throughput direct assay, PMID 40015273
- tif11 (SPBC25H2.07), translation initiation complex factor eIF1A: target of RNA polymerase II cis-regulatory region sequence-specific DNA binding, high-throughput direct assay, PMID 40015273
- nep2 (SPBC32H8.02c), NEDD8 protease Nep2: target of RNA polymerase II cis-regulatory region sequence-specific DNA binding, high-throughput direct assay, PMID 40015273
- SPOM_SPBC32H8.15 (SPBC32H8.15), uncharacterized protein: target of RNA polymerase II cis-regulatory region sequence-specific DNA binding, high-throughput direct assay, PMID 40015273
- ada2 (SPCC24B10.08c), SAGA complex subunit Ada2: target of RNA polymerase II cis-regulatory region sequence-specific DNA binding, high-throughput direct assay, PMID 40015273
- SPOM_SPNCRNA.1054 (SPNCRNA.1054), ncRNA: target of RNA polymerase II cis-regulatory region sequence-specific DNA binding, high-throughput direct assay, PMID 40015273
- SPOM_SPNCRNA.1161 (SPNCRNA.1161), ncRNA: target of RNA polymerase II cis-regulatory region sequence-specific DNA binding, high-throughput direct assay, PMID 40015273
- SPOM_SPNCRNA.1165 (SPNCRNA.1165), ncRNA: target of RNA polymerase II cis-regulatory region sequence-specific DNA binding, high-throughput direct assay, PMID 40015273
- SPOM_SPNCRNA.954 (SPNCRNA.954), ncRNA: target of RNA polymerase II cis-regulatory region sequence-specific DNA binding, high-throughput direct assay, PMID 40015273

Regulon: sfp1 regulon
Regulator gene: SPAC16.05c, transcription factor Sfp1
